Organism: Lachnoclostridium phytofermentans (strain ATCC 700394 / DSM 18823 / ISDg) (Clostridium phytofermentans)

Sub-pathway: 5-aminolevulinate from L-glutamyl-tRNA(Glu)
Step 1 of 2: Glutamyl-tRNA reductase 1, gene hemA1 (Cphy_1368), UniProt A9KP81, EC 1.2.1.70
  (S)-4-amino-5-oxopentanoate + tRNA(Glu) + NADP(+) = L-glutamyl-tRNA(Glu) + NADPH + H(+) [RHEA:12344]
  Function: Catalyzes the NADPH-dependent reduction of glutamyl-tRNA(Glu) to glutamate 1-semialdehyde (GSA).
  Evidence for the pathway: by sequence model
Step 1 of 2: Glutamyl-tRNA reductase 2, gene hemA2 (Cphy_1784), UniProt A9KSC2, EC 1.2.1.70
  (S)-4-amino-5-oxopentanoate + tRNA(Glu) + NADP(+) = L-glutamyl-tRNA(Glu) + NADPH + H(+) [RHEA:12344]
  Function: Catalyzes the NADPH-dependent reduction of glutamyl-tRNA(Glu) to glutamate 1-semialdehyde (GSA).
  Evidence for the pathway: by sequence model
Step 2 of 2: Glutamate-1-semialdehyde 2,1-aminomutase 1, gene hemL1 (Cphy_1373), UniProt A9KP86, EC 5.4.3.8
  (S)-4-amino-5-oxopentanoate = 5-aminolevulinate [RHEA:14265]
  Cofactors: pyridoxal 5'-phosphate
  Location: Cytoplasm
  Evidence for the pathway: by sequence model
Step 2 of 2: Glutamate-1-semialdehyde 2,1-aminomutase 2, gene hemL2 (Cphy_1789), UniProt A9KSC7, EC 5.4.3.8
  (S)-4-amino-5-oxopentanoate = 5-aminolevulinate [RHEA:14265]
  Cofactors: pyridoxal 5'-phosphate
  Location: Cytoplasm
  Evidence for the pathway: by sequence model

Pathway: protoporphyrin-IX biosynthesis (porphyrin-containing compound metabolism) in Lachnoclostridium phytofermentans (strain ATCC 700394 / DSM 18823 / ISDg) (Clostridium phytofermentans).
